sulfolactate degradation III

3 reactions in ModelSEED biochemistry, ordered through shared intermediates.

1. L-cysteate:2-oxoglutarate aminotransferase (rxn01757): 2-Oxoglutarate + L-Cysteate <=> L-Glutamate + 3-Sulfopyruvate. EC 2.6.1.1; dG'0 -2.0 +/- 0.5 kcal/mol (eQuilibrator)
2. L-cysteate bisulfite-lyase (deaminating) (rxn07450): H2O + L-Cysteate => NH3 + Pyruvate + Sulfite. EC 4.4.1.25
3. sulfolactate dehydrogenase (rxn22089): Acceptor + RS-3-Sulfolactate <=> 3-Sulfopyruvate + Donor-H2. EC 1.1.1.-

Classes: Sulfolactate Degradation; Sulfur Compound Metabolism; Inorganic Nutrient Metabolism; Degradation/Utilization/Assimilation

Contained in: superpathway of sulfolactate degradation